SynGO synapse annotation of CNTN2
Organism: Homo sapiens
Type: Gene Ontology causal activity model
Rationale: Human contactin-2/TAG-1-GFP localized in cultured hippocampal neurons to areas apposed to presynaptic synaptophysin, consistent with a postsynaptic localization of contactin-2/TAG-1. In addition, a Caspr2-Fc fusion protein that can bind to its partner contactin-2/TAG-1 was applied to hippocampal neurons. The results indicated that contactin-2/TAG-1 is enriched in dendritic arbors and dendritic spines. 22/6/2017 Pim - membrane localization of TAG1 is inferred from the observation that TAG-1 mediates membrane association of Fc-Coupled Caspr2 and the known function of TAG-1 as a glycosylphosphatidylinositol-linked member of the Ig superfamily that acts as a cell adhesion molecule. - synapse term element is derived from co-localization with synaptophysin.. Experimental description: "The human TAG-1-GFP construct was generated by inserting GFP downstream the signal peptide."
Gene products: CNTN2

Annotated activities:
1. activity of CNTN2 [cell-based assay, confocal microscopy, immunodetection assay, over expression analysis, wide-field fluorescence microscopy: PMID 26217189]
   occurs in: postsynaptic membrane (part of hippocampal formation) [PMID 26217189]